Reaction: dTTP [side 1] = dTTP [side 2]
Mass and charge balanced. Transport between compartments.

The same reaction in each source database:
- BiGG: DTTP C10H13N2O14P3 [model boundary] = DTTP C10H13N2O14P3 [mitochondrion]
- BiGG: DTTP C10H13N2O14P3 [model boundary] = DTTP C10H13N2O14P3 [nucleus]
- BiGG: DTTP C10H13N2O14P3 [cytosol] = DTTP C10H13N2O14P3 [extracellular]
- BiGG: DTTP C10H13N2O14P3 [mitochondrion] = DTTP C10H13N2O14P3 [cytosol]
- BiGG: DTTP C10H13N2O14P3 [nucleus] = DTTP C10H13N2O14P3 [cytosol]
- BiGG: DTTP C10H13N2O14P3 [model boundary] = DTTP C10H13N2O14P3 [extracellular]
- ModelSEED: TTP [outside] = TTP [inside]
- ModelSEED: TTP [inside] = TTP [outside]
- VMH: dTTP [extracellular] => dTTP [periplasm]
- VMH: dTTP [cytosol] => dTTP [periplasm]
- VMH: dTTP [cytosol] => dTTP [mitochondrion]
- VMH: dTTP [cytosol] => dTTP [nucleus]

Names: DTTP demand; Demand for dTTP, Nuclear; DTTP reversible uniport; Transport of dTTP into mitochondria; DTTP diffusion in nucleus; DTTP exchange; TRANS-RXNAVI-26378.ce.brachyexp.TTP_TTP; Transport of dTTP; dTTP reversible uniport; TR_met1158_c_v; TR_met1158_c_g

Source identifiers: BiGG DM_dttp_m, BiGG DM_dttp_n, BiGG DTTPt, BiGG DTTPtm_cho, BiGG DTTPtn, BiGG EX_dttp_e, ModelSEED rxn09686, ModelSEED rxn33138, ModelSEED rxn33141, VMH DTTPtex, VMH DTTPtipp, VMH DTTPtm, VMH DTTPtn
MetaNetX MNXR97810
